Nandrolone Decanoate
Homo sapiens, Comparative Toxicogenomics Database, MeSH D000077603

Nandrolone Decanoate results in decreased expression of protein:
- APOA1 (PMID 16153628)

Nandrolone Decanoate results in increased expression of protein:
- APOB (PMID 16153628)

Nandrolone Decanoate results in decreased activity of protein:
- PON1 (PMID 16153628)

Nandrolone Decanoate results in increased activity of protein:
- TERT (PMID 19561322)

Effects on cell and tissue processes:
- [sodium arsenite affects lipid metabolic process] which results in decreased abundance of Nandrolone Decanoate, in Hep G2 Cells (PMID 38734222)
